phosphatidylinositol biosynthesis I (bacteria) (MetaCyc pathway; reactions matched in BKMS-react)

- inositol-3-phosphate synthase (EC 5.5.1.4) [Homo sapiens ISYNA1; Mus musculus Isyna1; Saccharomyces cerevisiae S288C INO1; Arabidopsis thaliana IPS1, IPS2, IPS3]: D-glucose 6-phosphate = 1D-myo-inositol 3-phosphate
   note: natural substrates
   ids: KEGG R07324; MetaCyc MYO-INOSITOL-1-PHOSPHATE-SYNTHASE-RXN; SABIO-RK 1181; BRENDA BR262
-  (EC 2.7.8); phosphatidylinositol phosphate synthase (EC 2.7.8.B13): CDP-diacylglycerol + 1L-myo-inositol 1-phosphate = CMP + 1-phosphatidyl-1D-myo-inositol 3-phosphate
   note: natural substrates, generic
   ids: MetaCyc RXN-11639; BRENDA BR52100
-  (EC 3.1.3); phosphatidylinositol-3-phosphatase (EC 3.1.3.64) [Homo sapiens MTMR7, SACM1L; Mus musculus Mtmr7, Sacm1l; Saccharomyces cerevisiae S288C SAC1, YMR1; Arabidopsis thaliana MTM1, MTM2, SAC1]; phosphatidylinositol-3,4,5-trisphosphate 3-phosphatase (EC 3.1.3.67) [Homo sapiens PTEN, PTPRQ, TPTE2; Mus musculus Pten, Ptprq; Saccharomyces cerevisiae S288C TEP1; Arabidopsis thaliana PTEN1, PTEN2A, PTEN2B]; phosphatidylinositol-4,5-bisphosphate 4-phosphatase (EC 3.1.3.78) [Homo sapiens PIP4P1, PIP4P2; Mus musculus Pip4p1, Pip4p2]; phosphatidylinositol-3,5-bisphosphate 3-phosphatase (EC 3.1.3.95) [Homo sapiens MTM1, MTMR1, MTMR2, MTMR3, MTMR4, MTMR6, MTMR8, MTMR14, PTPRQ, SYNJ1, SYNJ2; Mus musculus Mtm1, Mtmr1, Mtmr2, Mtmr3, Mtmr4, Mtmr6, Mtmr14, Ptprq, Synj1, Synj2; Arabidopsis thaliana MTM1, MTM2]: 1-phosphatidyl-1D-myo-inositol 3-phosphate + H2O = 1-phosphatidyl-1D-myo-inositol + phosphate
   note: natural substrates
   ids: KEGG R03363; MetaCyc PHOSPHATIDYLINOSITOL-3-PHOSPHATASE-RXN,RXN-10962; SABIO-RK 3170; BRENDA BR48165,BS446021
Gene names in square brackets are Swiss-Prot proteins with that EC number.